# hexosaminidase A 

Organism: Homo sapiens

## Subunits
Beta-hexosaminidase subunit alpha (HEXA, UniProt P06865), EC 3.2.1.52. Responsible for the degradation of GM2 gangliosides, and a variety of other molecules containing terminal N-acetyl hexosamines, in the brain and other tissues. The form B is active against certain oligosaccharides. The form S has no measurable activity.
Beta-hexosaminidase subunit beta (HEXB, UniProt P07686), EC 3.2.1.52. Responsible for the degradation of GM2 gangliosides, and a variety of other molecules containing terminal N-acetyl hexosamines, in the brain and other tissues.

## Reactions catalysed
Ganglioside GM2 (d18:1/24:0) + Water => Ganglioside GM3 (d18:1/24:1(15Z)) + N-Acetylgalactosamine